Reaction: diphosphate (MNXM11) + fusicocca-2,10(14)-diene (MNXM3992) = (2E,6E,10E)-geranylgeranyl diphosphate (MNXM728266)
Mass and charge balanced.
Compounds:
- diphosphate (MNXM11; chebi:33019), HO7P2, charge -3, SMILES [H]OP(=O)([O-])OP(=O)([O-])[O-]
- fusicocca-2,10(14)-diene (MNXM3992; chebi:52463), C20H32, charge 0, SMILES CC1=C2C[C@@]3(C)CCC(C(C)C)=C3CC[C@H](C)[C@@H]2CC1
- (2E,6E,10E)-geranylgeranyl diphosphate (MNXM728266; chebi:58756), C20H33O7P2, charge -3, SMILES CC(C)=CCC/C(C)=C/CC/C(C)=C/CC/C(C)=C/COP(=O)([O-])OP(=O)([O-])[O-]

The same reaction in each source database:
- KEGG: Geranylgeranyl diphosphate <=> Fusicocca-2,10(14)-diene + Diphosphate
- MetaCyc: geranylgeranyl diphosphate => fusicocca-2,10(14)-diene + diphosphate
- ModelSEED: Geranylgeranyl diphosphate = PPi + H+ + Fusicocca-2,10(14)-diene

Names: geranylgeranyl diphosphate-lyase (fusicocca-2,10(14)-diene-forming); Geranylgeranyl diphosphate-lyase (fusicocca-2,10(14)-diene-forming); PaDC4; PaFS; R09123; fusicocca-2,10(14)-diene synthase; fusicoccadiene synthase
EC numbers: 4.2.3.43 (fusicocca-2,10(14)-diene synthase)
Source identifiers: KEGG R09123, MetaCyc RXN-10632, ModelSEED rxn15987
MetaNetX MNXR112563
